tdgf1 (ZFIN:ZDB-GENE-990415-198)
GO-CAM causal activity model. Organism: Danio rerio.

Annotated activities:
- tdgf1 acts causally upstream of or within convergent extension involved in nephron morphogenesis [mutant phenotype: PMID 23860396]
- tdgf1 acts causally upstream of or within pronephric glomerulus morphogenesis [mutant phenotype: PMID 23860396]
- tdgf1 acts causally upstream of or within brain morphogenesis [mutant phenotype: PMID 9007238]
- tdgf1 acts causally upstream of or within adrenal gland development [mutant phenotype: PMID 12668625]
- tdgf1 acts causally upstream of or within lens placode formation involved in camera-type eye formation [mutant phenotype: PMID 9007234]
- tdgf1 acts causally upstream of or within heart development [mutant phenotype: PMID 9053309]
- tdgf1 acts causally upstream of or within somitogenesis [genetic interaction: PMID 14651930]
- tdgf1 acts causally upstream of or within mesendoderm development [genetic interaction: PMID 18197245]
- tdgf1 acts causally upstream of or within forebrain development [mutant phenotype: PMID 9053309]
- tdgf1 acts causally upstream of or within digestive tract development [mutant phenotype: PMID 9053309]
- tdgf1 acts causally upstream of or within somite development [genetic interaction: PMID 9053309]
- tdgf1 acts causally upstream of or within telencephalon development [mutant phenotype: PMID 11239427]
- tdgf1 acts causally upstream of or within neural tube closure [mutant phenotype: PMID 26366681]
- tdgf1 acts causally upstream of or within mesoderm development [genetic interaction: PMID 14711879]
- tdgf1 acts causally upstream of or within floor plate formation [genetic interaction: PMID 9053309]
- tdgf1 acts causally upstream of or within prechordal plate formation [mutant phenotype: PMID 9053309]
- tdgf1 acts causally upstream of or within hypothalamus development [mutant phenotype: PMID 11239427]
- tdgf1 acts causally upstream of or within cardioblast migration to the midline involved in heart field formation [mutant phenotype: PMID 23860396]
- tdgf1 acts causally upstream of or within floor plate development [mutant phenotype: PMID 9007234]
- tdgf1 acts causally upstream of or within ectoderm development [mutant phenotype: PMID 14499649]
- tdgf1 acts causally upstream of or within dorsal/ventral pattern formation [mutant phenotype: PMID 22522081]
- tdgf1 acts causally upstream of or within notochord morphogenesis [mutant phenotype: PMID 9007234]
- tdgf1 acts causally upstream of or within notochord development [genetic interaction: PMID 14651930]
- tdgf1 acts causally upstream of or within paraxial mesoderm development [genetic interaction: PMID 14651930]
- tdgf1 acts causally upstream of or within mesoderm formation [mutant phenotype: PMID 9053309]
- tdgf1 acts causally upstream of or within hypoblast development [mutant phenotype: PMID 14499649]
- tdgf1 acts causally upstream of or within convergent extension involved in gastrulation [mutant phenotype: PMID 14499649]
- tdgf1 acts causally upstream of or within retina development in camera-type eye [mutant phenotype: PMID 12538521]
- tdgf1 acts causally upstream of or within induction of positive chemotaxis [mutant phenotype: PMID 15068797]
- tdgf1 acts causally upstream of or within central nervous system development [mutant phenotype: PMID 9007236]
- tdgf1 acts causally upstream of or within determination of left/right symmetry [mutant phenotype: PMID 11753388]
- tdgf1 acts causally upstream of or within endoderm formation [mutant phenotype: PMID 9651684]
- tdgf1 acts causally upstream of or within neural plate anterior/posterior regionalization [genetic interaction: PMID 26041917]
- tdgf1 acts causally upstream of or within primordial germ cell migration [mutant phenotype: PMID 15068797]
Other statements:
- tdgf1 (located in external side of plasma membrane) [direct assay: PMID 9458048]